Possible Homo sapiens genes, matched automatically to the figure's text: TJAP1, MSC, RPS6KB2, ZAP70, NBPF1, NBPF15, ABI3, PTCPRN

Caption: Green and orange rectangles denote uDEGs that encode repressors and activators of the ABA level and signaling pathway, respectively, and are potential TFRN targets. White rectangles in green and orange frames correspond to repressors and activators of ABA level and signaling that are not potential TFRN targets. Numbers in blue rectangles denote the following stages: 1 – control of ABA level; 2 – ABA perception by receptors; 3 – activation of master TFs of ABA response. Abbreviations for the names of ABA transport, biosynthesis and signaling genes: ATP-BINDING CASETTE G25/40 (ABCG25/40), PYR1 LIKE 7 (PYL7), PROTEIN PHOSPHATASES TYPE 2C (PP2Cs), ABA INSENSITIVE1/2/3/4/5 (ABI1/2/3/4/5), SNF1-RELATED PROTEIN KINASE (SnRKs), ABSCISIC ACID RESPONSIVE ELEMENT-BINDING FACTOR1/3/4 (ABF1/3/4), CALCIUM-DEPENDENT PROTEIN KINASE 4/6 (CPK4/6), ABI FIVE BINDING PROTEIN 1 (AFP1), KEEP ON GOING (KEG), ENHANCED DISEASE RESISTANCE 1 (EDR1), NUCLEAR FACTOR Y9 (NF-YC9), PLANT U-BOX/ARM-REPEAT (ATPUB-ARM) E3 LIGASE 9 (PUB9), ABA REPRESSOR 1 (ABR1), VQ PROTEIN 18 (VQ18), HIGHLY ABA-INDUCED PP2C GENE 1/2 (HAI1/2), ARABIDOPSIS THALIANA ACTIVATING FACTOR1 (ATAF1), EID1-LIKE 3 (EDL3), LONG HYPOCOTYL IN FAR-RED 1 (HFR1), LOSS OF GDU2 (LOG2), MITOGEN-ACTIVATED PROTEIN KINASE KINASE KINASE 17/18 (MAPKKK17/18), PHOSPHOLIPASE D ALPHA 1 (PLDALPHA1), PIRIN 1 (PRN1), RING-H2 FINGER PROTEIN 2B (RHA2B), RECEPTOR-LIKE PROTEIN KINASE 1 (RPK1), CALCINEURIN B-LIKE PROTEIN-INTERACTING PROTEIN KINASEs/SOS2-LIKE PROTEIN KINASE (PKS5), MYB DOMAIN PROTEIN 30 (MYB30), NINE-CIS-EPOXYCAROTENOID DIOXYGENASE 3 (NCED3)
Paper: PlantReg: the reconstruction of links between transcription factor regulatory networks and biological processes under their control. V.V. Lavrekha, et al. Vavilovskii Zhurnal Genet Selektsii. 2024 Dec;28(8). PMC11811494, F4
Pathway figure: Transcriptional regulation of ABA level and signaling under early salt stress
